AR (androgen receptor) (part 6 of 9)
Homo sapiens, OmniPath curated transcription factor targets

Targets, with the resources that list them, continued:
- NCOA6: DoRothEA, HTRIdb, RegNetwork, TRED; PMID 20610535
- NCOA7 (nuclear receptor coactivator 7): HTRIdb; PMID 20610535
- NCOR1: CollecTRI, DoRothEA, ExTRI, HTRIdb, JASPAR, RegNetwork, TRED; PMID 19351840, 20610535
- NCOR2: DoRothEA, HTRIdb, ReMap, RegNetwork, TRED; PMID 20610535
- NCS1: HTRIdb; PMID 20610535
- NDC1: HTRIdb; PMID 20610535
- NDC80: HTRIdb; PMID 20610535
- NDEL1 (nudE neurodevelopment protein 1 like 1): HTRIdb; PMID 20610535
- NDP: HTRIdb; PMID 20610535
- NDRG1: CollecTRI, DoRothEA, IntAct, TRRUST; PMID 17075604
- NDST3: HTRIdb; PMID 20610535
- NDUFA12: HTRIdb; PMID 20610535
- NDUFA5: HTRIdb; PMID 20610535
- NDUFAF2: HTRIdb; PMID 20610535
- NDUFC1: HTRIdb; PMID 20610535
- NDUFS3: HTRIdb; PMID 20610535
- NDUFS6: HTRIdb; PMID 20610535
- NDUFV2: HTRIdb; PMID 20610535
- NEBL: HTRIdb; PMID 20610535
- NECAB3: HTRIdb; PMID 20610535
- NECTIN4: HTRIdb; PMID 20610535
- NEDD4: CollecTRI, ExTRI, HTRIdb; PMID 18703514, 20610535
- NEDD4L: DoRothEA, HTRIdb, ReMap; PMID 20610535
- NEDD9: DoRothEA, HTRIdb, ReMap, RegNetwork, TRED; PMID 20610535
- NEGR1: HTRIdb; PMID 20610535
- NEIL2: HTRIdb; PMID 20610535
- NEK1 (NIMA related kinase 1): HTRIdb; PMID 20610535
- NEK10: DoRothEA, HTRIdb, ReMap; PMID 20610535
- NEK11: HTRIdb; PMID 20610535
- NEK3: HTRIdb; PMID 20610535
- NEK6: HTRIdb; PMID 20610535
- NEK7: HTRIdb; PMID 20610535
- NEK8: HTRIdb; PMID 20610535
- NEK9: HTRIdb; PMID 20610535
- NES: HTRIdb; PMID 20610535
- NET1: HTRIdb; PMID 20610535
- NEUROG2: HTRIdb; PMID 20610535
- NEXN (nexilin F-actin binding protein): HTRIdb; PMID 20610535
- NEXN-AS1: HTRIdb; PMID 20610535
- NF1: CollecTRI, ExTRI, HTRIdb; PMID 8887629, 20610535
- NF2: CollecTRI, ExTRI, HTRIdb; PMID 16046619, 20610535
- NFASC: HTRIdb; PMID 20610535
- NFAT5: HTRIdb; PMID 20610535
- NFATC1 (nuclear factor of activated T cells 1): HTRIdb; PMID 20610535
- NFATC2: DoRothEA, HTRIdb, ReMap; PMID 20610535
- NFATC3 (nuclear factor of activated T cells 3): HTRIdb; PMID 20610535
- NFE2L1: HTRIdb; PMID 20610535
- NFE2L2: HTRIdb; PMID 20610535
- NFE2L3: HTRIdb; PMID 20610535
- NFIA: ARACNe-GTEx, DoRothEA, HTRIdb, ReMap; PMID 20610535
- NFIB: ARACNe-GTEx, DoRothEA, HOCOMOCO, HTRIdb, ReMap; PMID 20610535
- NFIC: HTRIdb; PMID 20610535
- NFIL3: HTRIdb; PMID 20610535
- NFIX: HTRIdb; PMID 20610535
- NFKB1: CollecTRI, DoRothEA, ExTRI, HTRIdb, TRRUST; PMID 15994225, 18386814, 20610535
- NFKBIA: DoRothEA, HTRIdb, RegNetwork, TRED; PMID 20610535
- NFKBIL1: HTRIdb; PMID 20610535
- NFKBIZ: HTRIdb; PMID 20610535
- NFX1: HTRIdb; PMID 20610535
- NFXL1: HTRIdb; PMID 20610535
- NFYA: HTRIdb; PMID 20610535
- NFYC: HTRIdb; PMID 20610535
- NGEF: HTRIdb; PMID 20610535
- NGF: CollecTRI, ExTRI, HTRIdb; PMID 15135217, 20610535
- NHEJ1: HTRIdb; PMID 20610535
- NHERF2 (NHERF family PDZ scaffold protein 2): HTRIdb; PMID 20610535
- NHLRC2: HTRIdb; PMID 20610535
- NHSL1: HTRIdb; PMID 20610535
- NIBAN1 (niban apoptosis regulator 1): DoRothEA, HTRIdb, ReMap; PMID 20610535
- NIBAN2: HTRIdb; PMID 20610535
- NIBAN3: HTRIdb; PMID 20610535
- NID1: HTRIdb; PMID 20610535
- NID2: HTRIdb; PMID 20610535
- NIN: HTRIdb; PMID 20610535
- NINJ2: HTRIdb; PMID 20610535
- NINL: HTRIdb; PMID 20610535
- NIPAL3: HTRIdb; PMID 20610535
- NIPAL4: HTRIdb; PMID 20610535
- NIPBL: HTRIdb; PMID 20610535
- NIPSNAP3A: HTRIdb; PMID 20610535
- NIPSNAP3B: HTRIdb; PMID 20610535
- NKAIN2: HTRIdb; PMID 20610535
- NKAIN3: HTRIdb; PMID 20610535
- NKAPL: HTRIdb; PMID 20610535
- NKIRAS1: HTRIdb; PMID 20610535
- NKX3-1: CollecTRI, DoRothEA, DoRothEA-A, ExTRI, IntAct, SIGNOR, TRRUST; PMID 11238180, 16697957, 17202838, 17303007, 21730289
- NLGN1: DoRothEA, HTRIdb, ReMap; PMID 20610535
- NLGN4X: CollecTRI, DoRothEA, DoRothEA-A, DoRothEA-reviews, HTRIdb; PMID 17721441, 20610535
- NLGN4Y (neuroligin 4 Y-linked): HTRIdb; PMID 20610535
- NLN: HTRIdb; PMID 20610535
- NLRP1: HTRIdb; PMID 20610535
- NME1: HTRIdb; PMID 20610535
- NME7: CollecTRI, DoRothEA, DoRothEA-A, DoRothEA-reviews, HTRIdb; PMID 17721441, 20610535
- NME8: HTRIdb; PMID 20610535
- NME9: HTRIdb; PMID 20610535
- NMI: HTRIdb; PMID 20610535
- NMNAT2: HTRIdb; PMID 20610535
- NMT1 (N-myristoyltransferase 1): HTRIdb; PMID 20610535
- NMT2: HTRIdb; PMID 20610535
- NNAT: HTRIdb; PMID 20610535
- NNMT: HTRIdb; PMID 20610535
- NOC4L: HTRIdb; PMID 20610535
- NOCT: HTRIdb; PMID 20610535
- NOD2: HTRIdb; PMID 20610535
- NOG: HTRIdb; PMID 20610535
- NOL10: HTRIdb; PMID 20610535
- NOL7: HTRIdb; PMID 20610535
- NOLC1: HTRIdb; PMID 20610535
- NOMO1: HTRIdb; PMID 20610535
- NOMO2: HTRIdb; PMID 20610535
- NOMO3: HTRIdb; PMID 20610535
- NOP2: HTRIdb; PMID 20610535
- NOP58: HTRIdb; PMID 20610535
- NOS1AP: HTRIdb; PMID 20610535
- NOTCH2: HTRIdb; PMID 20610535
- NOTCH2NLA: HTRIdb; PMID 20610535
- NOTCH3: HTRIdb; PMID 20610535
- NOX3: HTRIdb; PMID 20610535
- NOX4: HTRIdb; PMID 20610535
- NOX5: HTRIdb; PMID 20610535
- NPAS2 (neuronal PAS domain protein 2): HTRIdb; PMID 20610535
- NPAS3: DoRothEA, HTRIdb, ReMap; PMID 20610535
- NPAS4 (neuronal PAS domain protein 4): HTRIdb; PMID 20610535
- NPC1: HTRIdb; PMID 20610535
- NPEPL1: HTRIdb; PMID 20610535
- NPEPPS: CollecTRI, DoRothEA, DoRothEA-A, DoRothEA-reviews, HTRIdb, KEGG; PMID 20610535, 24931201
- NPFFR1 (neuropeptide FF receptor 1): HTRIdb; PMID 20610535
- NPHP1: HTRIdb; PMID 20610535
- NPHP4: HTRIdb; PMID 20610535
- NPIPB3: HTRIdb; PMID 20610535
- NPLOC4: HTRIdb; PMID 20610535
- NPNT: HTRIdb; PMID 20610535
- NPR3: HTRIdb; PMID 20610535
- NPSR1: HTRIdb; PMID 20610535
- NPTN: HTRIdb; PMID 20610535
- NQO2: HTRIdb; PMID 20610535
- NR1D1: DoRothEA, HTRIdb, RegNetwork, TRED; PMID 20610535
- NR1D2 (nuclear receptor subfamily 1 group D member 2): HTRIdb; PMID 20610535
- NR1I2: HTRIdb; PMID 20610535
- NR2C2: CollecTRI, ExTRI, HTRIdb; PMID 17655826, 20610535
- NR2F2: HTRIdb; PMID 20610535
- NR3C1: CollecTRI, ExTRI, GEREDB, HTRIdb, NTNU.Curated; PMID 15219414, 24315100, 20610535
- NR3C2: HTRIdb; PMID 20610535
- NR4A2: HTRIdb; PMID 20610535
- NR5A2: CollecTRI, ExTRI, HTRIdb; PMID 21273442, 23689136, 20610535
- NR6A1: HTRIdb; PMID 20610535
- NRAS: CollecTRI, DoRothEA, SIGNOR, TRRUST; PMID 16281084
- NRCAM: DoRothEA, HTRIdb, ReMap; PMID 20610535
- NRDE2: HTRIdb; PMID 20610535
- NREP: HTRIdb; PMID 20610535
- NRG1: HTRIdb; PMID 20610535
- NRG3: HTRIdb; PMID 20610535
- NRM: HTRIdb; PMID 20610535
- NRN1: HTRIdb; PMID 20610535
- NRP1 (neuropilin 1): CollecTRI, DoRothEA, ExTRI, HTRIdb, ReMap; PMID 20739403, 20610535
- NRP2 (neuropilin 2): HTRIdb; PMID 20610535
- NRROS: HTRIdb; PMID 20610535
- NRXN3: DoRothEA, HTRIdb, ReMap; PMID 20610535
- NSD2: HTRIdb; PMID 20610535
- NSFL1C: HTRIdb; PMID 20610535
- NSMCE1: HTRIdb; PMID 20610535
- NSMCE2: HTRIdb; PMID 20610535
- NSMCE3: HTRIdb; PMID 20610535
- NSRP1: HTRIdb; PMID 20610535
- NT5C1A: HTRIdb; PMID 20610535
- NT5C1B: HTRIdb; PMID 20610535
- NT5C2: HTRIdb; PMID 20610535
- NT5DC1 (5'-nucleotidase domain containing 1): HTRIdb; PMID 20610535
- NT5DC3: HTRIdb; PMID 20610535
- NT5E (5'-nucleotidase ecto): HTRIdb; PMID 20610535
- NTAN1 (N-terminal asparagine amidase): HTRIdb; PMID 20610535
- NTF4: HTRIdb; PMID 20610535
- NTHL1: HTRIdb; PMID 20610535
- NTM: HTRIdb; PMID 20610535
- NTN4: HTRIdb; PMID 20610535
- NTN5: HTRIdb; PMID 20610535
- NTNG1: HTRIdb; PMID 20610535
- NTPCR: HTRIdb; PMID 20610535
- NTRK3: HTRIdb; PMID 20610535
- NTSR1: HTRIdb; PMID 20610535
- NUAK1: HTRIdb; PMID 20610535
- NUAK2 (NUAK family kinase 2): HTRIdb; PMID 20610535
- NUCKS1: HTRIdb; PMID 20610535
- NUDCD2: HTRIdb; PMID 20610535
- NUDCD3: HTRIdb; PMID 20610535
- NUDT13: HTRIdb; PMID 20610535
- NUDT19: HTRIdb; PMID 20610535
- NUDT22: HTRIdb; PMID 20610535
- NUDT3: HTRIdb; PMID 20610535
- NUDT5: HTRIdb; PMID 20610535
- NUDT6: DoRothEA, HTRIdb, RegNetwork, TRED; PMID 20610535
- NUF2: HTRIdb; PMID 20610535
- NUFIP1: HTRIdb; PMID 20610535
- NUFIP2: HTRIdb; PMID 20610535
- NUMA1: HTRIdb; PMID 20610535
- NUMB: DoRothEA, HOCOMOCO, HTRIdb, ReMap; PMID 20610535
- NUP133: HTRIdb; PMID 20610535
- NUP153: HTRIdb; PMID 20610535
- NUP188 (nucleoporin 188): HTRIdb; PMID 20610535
- NUP214: CollecTRI, DoRothEA, DoRothEA-A, DoRothEA-reviews, HTRIdb; PMID 17721441, 20610535
- NUP43 (nucleoporin 43): HTRIdb; PMID 20610535
- NUP93: HTRIdb; PMID 20610535
- NUP98: HTRIdb; PMID 20610535
- NWD2: HTRIdb; PMID 20610535
- NXN: HTRIdb; PMID 20610535
- NXNL2: HTRIdb; PMID 20610535
- NXPE2: HTRIdb; PMID 20610535
- NXPE3: HTRIdb; PMID 20610535
- NXPH2: HTRIdb; PMID 20610535
- NXPH3: HTRIdb; PMID 20610535
- NXT1: HTRIdb; PMID 20610535
- NYAP1: HTRIdb; PMID 20610535
- OARD1: HTRIdb; PMID 20610535
- OAZ1: HTRIdb; PMID 20610535
- OCC1: HTRIdb; PMID 20610535
- OGA: CollecTRI, ExTRI, HTRIdb; PMID 21244239, 20610535
- OGFOD3: HTRIdb; PMID 20610535
- OGFRL1: HTRIdb; PMID 20610535
- OGT: HTRIdb; PMID 20610535
- OIT3: HTRIdb; PMID 20610535
- OLA1: HTRIdb; PMID 20610535
- OLAH: HTRIdb; PMID 20610535
- OLFML2A: HTRIdb; PMID 20610535
- OLFML2B: HTRIdb; PMID 20610535
- OLFML3: HTRIdb; PMID 20610535
- OMD: HTRIdb; PMID 20610535
- OPA3: HTRIdb; PMID 20610535
- OPCML: DoRothEA, HTRIdb, PAZAR; PMID 20610535
- OPHN1: HTRIdb; PMID 20610535
- OPN3: HTRIdb; PMID 20610535
- OPRD1: HTRIdb; PMID 20610535
- OR10J1: HTRIdb; PMID 20610535
- OR10S1: HTRIdb; PMID 20610535
- OR2B2: HTRIdb; PMID 20610535
- OR2C1: HTRIdb; PMID 20610535
- OR2F2: HTRIdb; PMID 20610535
- OR4F6: HTRIdb; PMID 20610535
- OR51T1: HTRIdb; PMID 20610535
- OR9A2: HTRIdb; PMID 20610535
- ORAI2: HTRIdb; PMID 20610535
- ORC3: HTRIdb; PMID 20610535
- ORMDL1: HTRIdb; PMID 20610535
- OSBP: HTRIdb; PMID 20610535
- OSBP2: HTRIdb; PMID 20610535
- OSBPL10: DoRothEA, HTRIdb, ReMap; PMID 20610535
- OSBPL1A: HTRIdb; PMID 20610535
- OSBPL3: HTRIdb; PMID 20610535
- OSBPL6 (oxysterol binding protein like 6): HTRIdb; PMID 20610535
- OSBPL9: HTRIdb; PMID 20610535
- OSER1: HTRIdb; PMID 20610535
- OSMR: HTRIdb; PMID 20610535
- OSTC: HTRIdb; PMID 20610535
- OSTF1: HTRIdb; PMID 20610535
- OTOG: HTRIdb; PMID 20610535
- OTOGL: HTRIdb; PMID 20610535
- OTUD4: HTRIdb; PMID 20610535
- OTUD7A: HTRIdb; PMID 20610535
- OTUD7B: HTRIdb; PMID 20610535
- OTULIN: HTRIdb; PMID 20610535
- OXCT1: HTRIdb; PMID 20610535
- OXCT2: HTRIdb; PMID 20610535
- OXSR1: HTRIdb; PMID 20610535
- OXTR: HTRIdb; PMID 20610535
- P2RY13: HTRIdb; PMID 20610535
- P3H2: DoRothEA, HTRIdb, ReMap; PMID 20610535
- P4HA1: HTRIdb; PMID 20610535
- P4HA2: HTRIdb; PMID 20610535
- P4HA3: HTRIdb; PMID 20610535
- PAAF1: HTRIdb; PMID 20610535
- PACRG: HTRIdb; PMID 20610535
- PACS1: DoRothEA, HTRIdb, ReMap; PMID 20610535
- PACSIN2: DoRothEA, HTRIdb, ReMap; PMID 20610535
- PADI1: HTRIdb; PMID 20610535
- PADI2: HTRIdb; PMID 20610535
- PADI4: HTRIdb; PMID 20610535
- PAFAH2: HTRIdb; PMID 20610535
- PAG1: DoRothEA, HTRIdb, ReMap; PMID 20610535
- PAICS: HTRIdb; PMID 20610535
- PAK1: HTRIdb; PMID 20610535
- PAK2 (p21 (RAC1) activated kinase 2): HTRIdb; PMID 20610535
- PALD1 (phosphatase domain containing paladin 1): HTRIdb; PMID 20610535
- PALLD: DoRothEA, HTRIdb, ReMap; PMID 20610535
- PALM: HTRIdb; PMID 20610535
- PALM2AKAP2: HTRIdb; PMID 20610535
- PALMD: HTRIdb; PMID 20610535
- PAM: HTRIdb; PMID 20610535
- PAMR1: HTRIdb; PMID 20610535
- PANK2: HTRIdb; PMID 20610535
- PANX1: HTRIdb; PMID 20610535
- PAPLN: HTRIdb; PMID 20610535
- PAPPA: HTRIdb; PMID 20610535
- PAPSS1: DoRothEA, HTRIdb, ReMap; PMID 20610535
- PAQR5: HTRIdb; PMID 20610535
- PAQR8: HTRIdb; PMID 20610535
- PARD3 (par-3 family cell polarity regulator): DoRothEA, HTRIdb, ReMap; PMID 20610535
- PARD3B (par-3 family cell polarity regulator beta): DoRothEA, HTRIdb, ReMap; PMID 20610535
- PARD6B: HTRIdb; PMID 20610535
- PARN: HTRIdb; PMID 20610535
- PARP1: CollecTRI, DoRothEA, ExTRI, HTRIdb, PAZAR; PMID 18945670, 20610535
- PARP12: HTRIdb; PMID 20610535
- PARP4: HTRIdb; PMID 20610535
- PARP6: HTRIdb; PMID 20610535
- PARP8: HTRIdb; PMID 20610535
- PARVA: HTRIdb; PMID 20610535
- PARVB: HTRIdb; PMID 20610535
- PATJ: HTRIdb; PMID 20610535
- PAX5: HTRIdb; PMID 20610535
- PAX7: HTRIdb; PMID 20610535
- PAX8: HTRIdb; PMID 20610535
- PAXBP1: HTRIdb; PMID 20610535
- PAXX: HTRIdb; PMID 20610535
- PBRM1: HTRIdb; PMID 20610535
- PBX1: ARACNe-GTEx, DoRothEA, HTRIdb, ReMap; PMID 20610535
- PBX3 (PBX homeobox 3): HTRIdb; PMID 20610535
- PC: CollecTRI, DoRothEA, ExTRI, HTRIdb, TRRUST; PMID 18451096, 18497079, 24564736, 20610535
- PCBP3: HTRIdb; PMID 20610535
- PCCA: HTRIdb; PMID 20610535
- PCDH19 (protocadherin 19): HTRIdb; PMID 20610535
- PCDH7 (protocadherin 7): HTRIdb; PMID 20610535
- PCDH9: HTRIdb; PMID 20610535
- PCDHGA1: HTRIdb; PMID 20610535
- PCDHGA10: HTRIdb; PMID 20610535
- PCDHGA11: HTRIdb; PMID 20610535
- PCDHGA12: HTRIdb; PMID 20610535
- PCDHGA2: HTRIdb; PMID 20610535
- PCDHGA3: HTRIdb; PMID 20610535
- PCDHGA4: HTRIdb; PMID 20610535
- PCDHGA5: HTRIdb; PMID 20610535
- PCDHGA6: HTRIdb; PMID 20610535
- PCDHGA7: HTRIdb; PMID 20610535
- PCDHGA8: HTRIdb; PMID 20610535
- PCDHGA9: HTRIdb; PMID 20610535
- PCDHGB1: HTRIdb; PMID 20610535
- PCDHGB2: HTRIdb; PMID 20610535
- PCDHGB3: HTRIdb; PMID 20610535
- PCDHGB4: HTRIdb; PMID 20610535
- PCDHGB5: HTRIdb; PMID 20610535
- PCDHGB6: HTRIdb; PMID 20610535
- PCDHGB7: HTRIdb; PMID 20610535
- PCDHGC3: HTRIdb; PMID 20610535
- PCDHGC4: HTRIdb; PMID 20610535
- PCDHGC5: HTRIdb; PMID 20610535
- PCGF1: HTRIdb; PMID 20610535
- PCGF3: HTRIdb; PMID 20610535
- PCID2: HTRIdb; PMID 20610535
- PCMT1: HTRIdb; PMID 20610535
- PCNT: HTRIdb; PMID 20610535
- PCNX1: DoRothEA, HTRIdb, ReMap; PMID 20610535
- PCNX2 (pecanex 2): HTRIdb; PMID 20610535
- PCNX4 (pecanex 4): HTRIdb; PMID 20610535
- PCOLCE2: HTRIdb; PMID 20610535
- PCSK5: HTRIdb; PMID 20610535
- PCSK7: HTRIdb; PMID 20610535
- PCYOX1: HTRIdb; PMID 20610535
- PDCD1LG2: HTRIdb; PMID 20610535
- PDCD4: HTRIdb; PMID 20610535
- PDCD6IP: HTRIdb; PMID 20610535
- PDCL: HTRIdb; PMID 20610535
- PDCL2: HTRIdb; PMID 20610535
- PDE10A: HTRIdb; PMID 20610535
- PDE11A: HTRIdb; PMID 20610535
- PDE1A (phosphodiesterase 1A): HTRIdb; PMID 20610535
- PDE1C: HTRIdb; PMID 20610535
- PDE4B: DoRothEA, HTRIdb, ReMap; PMID 20610535
- PDE4D: DoRothEA, HTRIdb, ReMap; PMID 20610535
- PDE4DIP: ARACNe-GTEx, DoRothEA, HTRIdb, PAZAR; PMID 20610535
- PDE5A (phosphodiesterase 5A): HTRIdb; PMID 20610535
- PDE6A: DoRothEA, HTRIdb, PAZAR; PMID 20610535
- PDE7B: HTRIdb; PMID 20610535
- PDE8A: HTRIdb; PMID 20610535
- PDE9A: DoRothEA, HTRIdb, IntAct; PMID 20610535
- PDGFC: HTRIdb; PMID 20610535
- PDGFRA: HTRIdb; PMID 20610535
- PDHX: HTRIdb; PMID 20610535
- PDLIM1: HTRIdb; PMID 20610535
- PDLIM3: HTRIdb; PMID 20610535
- PDLIM4: HTRIdb; PMID 20610535
- PDLIM5: DoRothEA, HTRIdb, ReMap; PMID 20610535
- PDPN: HTRIdb; PMID 20610535
- PDS5A: HTRIdb; PMID 20610535
- PDSS2: HTRIdb; PMID 20610535
- PDXDC1: HTRIdb; PMID 20610535
- PDXK: HTRIdb; PMID 20610535
- PDXP: HTRIdb; PMID 20610535
- PDZD2 (PDZ domain containing 2): DoRothEA, HTRIdb, ReMap; PMID 20610535
- PDZD7: HTRIdb; PMID 20610535
- PDZD8: HTRIdb; PMID 20610535
- PDZK1: HTRIdb; PMID 20610535
- PDZRN3: ARACNe-GTEx, DoRothEA, HTRIdb, ReMap; PMID 20610535
- PDZRN4: HTRIdb; PMID 20610535
- PEA15: HTRIdb; PMID 20610535
- PEAK1: HTRIdb; PMID 20610535
- PEAK3: HTRIdb; PMID 20610535
- PEBP1: ARACNe-GTEx, CollecTRI, DoRothEA, ExTRI, TRRUST; PMID 23095933, 8165128
- PEBP4: HTRIdb; PMID 20610535
- PECAM1: HTRIdb; PMID 20610535
- PECR: CollecTRI, ExTRI, HTRIdb; PMID 12399412, 20610535
- PEF1: HTRIdb; PMID 20610535
- PEG10: CollecTRI, ExTRI, HTRIdb; PMID 17369855, 20610535
- PELI2: HTRIdb; PMID 20610535
- PER1: HTRIdb; PMID 20610535
- PER2: HTRIdb; PMID 20610535
- PES1: HTRIdb; PMID 20610535
- PEX1: HTRIdb; PMID 20610535
- PEX11B: HTRIdb; PMID 20610535
- PEX13: HTRIdb; PMID 20610535
- PEX14: HTRIdb; PMID 20610535
- PEX3: HTRIdb; PMID 20610535
- PF4: HTRIdb; PMID 20610535
- PF4V1: HTRIdb; PMID 20610535
- PFDN1: HTRIdb; PMID 20610535
- PFDN4: HTRIdb; PMID 20610535
- PFKFB2: CollecTRI, ExTRI, HTRIdb; PMID 20958264, 20610535
- PFKP: HTRIdb; PMID 20610535
- PFN2: HTRIdb; PMID 20610535
- PGA4: HTRIdb; PMID 20610535
- PGAP1: HTRIdb; PMID 20610535
- PGAP2: HTRIdb; PMID 20610535
- PGBD2: HTRIdb; PMID 20610535
- PGBD5: HTRIdb; PMID 20610535
- PGCKA1: HTRIdb; PMID 20610535
- PGD (phosphogluconate dehydrogenase): HTRIdb; PMID 20610535
- PGF: HTRIdb; PMID 20610535
- PGK1 (phosphoglycerate kinase 1): HTRIdb; PMID 20610535
- PGM2: HTRIdb; PMID 20610535
- PGM2L1: HTRIdb; PMID 20610535
- PGM3: HTRIdb; PMID 20610535
- PGM5: HTRIdb; PMID 20610535
- PGPEP1L (pyroglutamyl-peptidase I like): HTRIdb; PMID 20610535
- PGRMC1: HTRIdb; PMID 20610535
- PGRMC2: HTRIdb; PMID 20610535
- PGS1: HTRIdb; PMID 20610535
- PHACTR1: HTRIdb; PMID 20610535
- PHACTR2: DoRothEA, HTRIdb, ReMap; PMID 20610535
- PHACTR4: HTRIdb; PMID 20610535
- PHC2: HTRIdb; PMID 20610535
- PHC3: HTRIdb; PMID 20610535
- PHEX: HTRIdb; PMID 20610535
- PHF10: HTRIdb; PMID 20610535
- PHF11: HTRIdb; PMID 20610535
- PHF13 (PHD finger protein 13): HTRIdb; PMID 20610535
- PHF19: HTRIdb; PMID 20610535
- PHF2: DoRothEA, HTRIdb, PAZAR; PMID 20610535
- PHF20 (PHD finger protein 20): HTRIdb; PMID 20610535
- PHF20L1: HTRIdb; PMID 20610535
- PHF3: HTRIdb; PMID 20610535
- PHF6: HTRIdb; PMID 20610535
- PHIP: HTRIdb; PMID 20610535
- PHKA1: HTRIdb; PMID 20610535
- PHKG2: HTRIdb; PMID 20610535
- PHLDA1: HTRIdb; PMID 20610535
- PHLDA2: HTRIdb; PMID 20610535
- PHLDA3: HTRIdb; PMID 20610535
- PHLDB1: HTRIdb; PMID 20610535
- PHLDB2: DoRothEA, HTRIdb, ReMap; PMID 20610535
- PHLPP1: HTRIdb; PMID 20610535
- PHYHD1: HTRIdb; PMID 20610535
- PI15: HTRIdb; PMID 20610535
- PI4KA: HTRIdb; PMID 20610535
- PI4KB: HTRIdb; PMID 20610535
- PIAS1: CollecTRI, ExTRI, HTRIdb; PMID 10628744, 18656483, 20610535
- PID1: HTRIdb; PMID 20610535
- PIF1: HTRIdb; PMID 20610535
- PIGK: HTRIdb; PMID 20610535
- PIGL: HTRIdb; PMID 20610535
- PIGP: HTRIdb; PMID 20610535
- PIGR: CollecTRI, DoRothEA, RegNetwork, TRED, TRRUST; PMID 11171058
- PIGT: HTRIdb; PMID 20610535
- PIGV: HTRIdb; PMID 20610535
- PIGX: HTRIdb; PMID 20610535
- PIK3AP1: HTRIdb; PMID 20610535
- PIK3C2B: HTRIdb; PMID 20610535
- PIK3C2G (phosphatidylinositol-4-phosphate 3-kinase catalytic subunit type 2 gamma): HTRIdb; PMID 20610535
- PIK3C3: HTRIdb; PMID 20610535
- PIK3CA: HTRIdb; PMID 20610535
- PIK3CB: CollecTRI, ExTRI, HTRIdb; PMID 23365759, 20610535
- PIK3CD: HTRIdb; PMID 20610535
- PIK3R1: CollecTRI, ExTRI, HTRIdb; PMID 12063252, 22740037, 20610535
- PIK3R3: HTRIdb; PMID 20610535
- PIM1: CollecTRI, ExTRI, HTRIdb; PMID 13679438, 20610535
- PIN1P1: HTRIdb; PMID 20610535
- PINK1 (PTEN induced kinase 1): HTRIdb; PMID 20610535
- PINX1: HTRIdb; PMID 20610535
- PIP: CollecTRI, DoRothEA, ExTRI, TRRUST; PMID 21809344
- PIP4K2A: DoRothEA, HTRIdb, ReMap; PMID 20610535
- PIP5K1A: HTRIdb; PMID 20610535
- PIPOX (pipecolic acid and sarcosine oxidase): HTRIdb; PMID 20610535
- PITHD1: HTRIdb; PMID 20610535
- PITPNA: HTRIdb; PMID 20610535
- PITPNB: HTRIdb; PMID 20610535
- PITPNC1 (phosphatidylinositol transfer protein cytoplasmic 1): HTRIdb; PMID 20610535
- PITPNM2: HTRIdb; PMID 20610535
- PITPNM3: HTRIdb; PMID 20610535
- PITX2: HTRIdb; PMID 20610535
- PIWIL2: HTRIdb; PMID 20610535
- PKD1L1: HTRIdb; PMID 20610535
- PKD1L1-AS1: HTRIdb; PMID 20610535
- PKD1L3: HTRIdb; PMID 20610535
- PKD2: HTRIdb; PMID 20610535
- PKD2L1: HTRIdb; PMID 20610535
- PKD2L2: HTRIdb; PMID 20610535
- PKDREJ: HTRIdb; PMID 20610535
- PKHD1: HTRIdb; PMID 20610535
- PKIA: HTRIdb; PMID 20610535
- PKIB: HTRIdb; PMID 20610535
- PKIG: HTRIdb; PMID 20610535
- PKM: HTRIdb; PMID 20610535
- PKN2: HTRIdb; PMID 20610535
- PKNOX1: HTRIdb; PMID 20610535
- PKNOX2: HTRIdb; PMID 20610535
- PKP1: DoRothEA, HTRIdb, ReMap; PMID 20610535
- PKP4: HTRIdb; PMID 20610535
- PLA1A: HTRIdb; PMID 20610535
- PLA2G12B (phospholipase A2 group XIIB): HTRIdb; PMID 20610535
- PLA2G4D: HTRIdb; PMID 20610535
- PLA2G6 (phospholipase A2 group VI): HTRIdb; PMID 20610535
- PLA2R1: HTRIdb; PMID 20610535
- PLAAT5: HTRIdb; PMID 20610535
- PLAC1: HTRIdb; PMID 20610535
- PLAC4: HTRIdb; PMID 20610535
- PLAC8: HTRIdb; PMID 20610535
- PLAGL2: HTRIdb; PMID 20610535
- PLAT: DoRothEA, HTRIdb, RegNetwork, TRED; PMID 20610535
- PLAU: CollecTRI, DoRothEA, ExTRI, HTRIdb, NTNU.Curated, RegNetwork, TRED; PMID 11676474, 11745419, 20610535
- PLB1: DoRothEA, HTRIdb, ReMap; PMID 20610535
- PLCB1: DoRothEA, HTRIdb, ReMap; PMID 20610535
- PLCB4: DoRothEA, HTRIdb, ReMap; PMID 20610535
- PLCE1: HTRIdb; PMID 20610535
- PLCG1: HTRIdb; PMID 20610535
- PLCG2: HTRIdb; PMID 20610535
- PLCL2: HTRIdb; PMID 20610535
- PLCXD2: HTRIdb; PMID 20610535
- PLD3: HTRIdb; PMID 20610535
- PLD5: HTRIdb; PMID 20610535
- PLD6: HTRIdb; PMID 20610535
- PLEC: HTRIdb; PMID 20610535
- PLEKHA1: HTRIdb; PMID 20610535
- PLEKHA2: HTRIdb; PMID 20610535
- PLEKHA3: HTRIdb; PMID 20610535
- PLEKHA5: HTRIdb; PMID 20610535
- PLEKHA6: HTRIdb; PMID 20610535
- PLEKHA7: HTRIdb; PMID 20610535
- PLEKHA8: HTRIdb; PMID 20610535
- PLEKHB2: HTRIdb; PMID 20610535
- PLEKHF1: HTRIdb; PMID 20610535
- PLEKHG2: HTRIdb; PMID 20610535
- PLEKHG4: HTRIdb; PMID 20610535
- PLEKHG6: HTRIdb; PMID 20610535
- PLEKHG7 (pleckstrin homology and RhoGEF domain containing G7): HTRIdb; PMID 20610535
- PLEKHH2: HTRIdb; PMID 20610535
- PLEKHJ1: HTRIdb; PMID 20610535
- PLEKHM3: HTRIdb; PMID 20610535
- PLEKHO1: HTRIdb; PMID 20610535
- PLET1: HTRIdb; PMID 20610535
- PLG: HTRIdb; PMID 20610535
- PLGLB2 (plasminogen like B2): HTRIdb; PMID 20610535
- PLGRKT: HTRIdb; PMID 20610535
- PLIN2: HTRIdb; PMID 20610535
- PLIN3 (perilipin 3): HTRIdb; PMID 20610535
- PLOD1: HTRIdb; PMID 20610535
- PLOD2 (procollagen-lysine,2-oxoglutarate 5-dioxygenase 2): HTRIdb; PMID 20610535
- PLOD3: HTRIdb; PMID 20610535
- PLPBP: HTRIdb; PMID 20610535
- PLPP1: HTRIdb; PMID 20610535
- PLPPR2: HTRIdb; PMID 20610535
- PLS3 (plastin 3): HTRIdb; PMID 20610535
- PLSCR1: HTRIdb; PMID 20610535
- PLSCR2 (phospholipid scramblase 2): HTRIdb; PMID 20610535
- PLTP: HTRIdb; PMID 20610535
- PLVAP: HTRIdb; PMID 20610535
- PLXDC2: HTRIdb; PMID 20610535
- PLXNA1: TRRUST; PMID 23318417
- PLXNA2: DoRothEA, HTRIdb, ReMap; PMID 20610535
- PLXNB1: HTRIdb; PMID 20610535
- PLXND1: HTRIdb; PMID 20610535
- PM20D2: HTRIdb; PMID 20610535
- PMAIP1: CollecTRI, DoRothEA, DoRothEA-A, DoRothEA-reviews, ExTRI, HTRIdb, NTNU.Curated; PMID 16479009, 17721441, 20610535
- PMEPA1: CollecTRI, DoRothEA, DoRothEA-A, ExTRI, HTRI, HTRIdb, IntAct, ReMap, TFactS, TRRUST; PMID 10873380, 16213525, 17075604, 17553164, 18703514, 18787043, 20610535
- PML: DoRothEA, HTRIdb, RegNetwork, TRED; PMID 20610535
- PMP22: HTRIdb; PMID 20610535
- PMS1: HTRIdb; PMID 20610535
- PNISR: HTRIdb; PMID 20610535
- PNMA8A: HTRIdb; PMID 20610535
- PNMA8B: HTRIdb; PMID 20610535
- PNO1: HTRIdb; PMID 20610535
- PNOC: HTRIdb; PMID 20610535
- PNPO: HTRIdb; PMID 20610535
- PNRC1: CollecTRI, DoRothEA, DoRothEA-A, HTRIdb, RegNetwork, TRED, TRRUST; PMID 10894149, 20610535
- POC1A (POC1 centriolar protein A): HTRIdb; PMID 20610535
- POC1B: HTRIdb; PMID 20610535
- POC5: HTRIdb; PMID 20610535
- POFUT1: HTRIdb; PMID 20610535
- POFUT2: HTRIdb; PMID 20610535
- POGLUT3: HTRIdb; PMID 20610535
- POGZ: HTRIdb; PMID 20610535
- POLA1: HTRIdb; PMID 20610535
- POLA2: HTRIdb; PMID 20610535
- POLD3: HTRIdb; PMID 20610535
- POLDIP3: HTRIdb; PMID 20610535
- POLK: HTRIdb; PMID 20610535
- POLN: HTRIdb; PMID 20610535
- POLQ: HTRIdb; PMID 20610535
- POLR1A: HTRIdb; PMID 20610535
- POLR1G: HTRIdb; PMID 20610535
- POLR2A: HTRIdb; PMID 20610535
- POLR2B: HTRIdb; PMID 20610535
- POLR2E: HTRIdb; PMID 20610535
- POLR2J: HTRIdb; PMID 20610535
- POLR2J2: HTRIdb; PMID 20610535
- POLR2J3: HTRIdb; PMID 20610535
- POLR2M: HTRIdb; PMID 20610535
- POLR3C: HTRIdb; PMID 20610535
- POLR3GL: HTRIdb; PMID 20610535
- POLRMT: HTRIdb; PMID 20610535
- POM121: HTRIdb; PMID 20610535
- POMZP3: HTRIdb; PMID 20610535
- PON2: HTRIdb; PMID 20610535
- POP1: HTRIdb; PMID 20610535
- POPDC2: HTRIdb; PMID 20610535
- POPDC3: HTRIdb; PMID 20610535
- PPA1: CollecTRI, ExTRI, HTRIdb; PMID 18212046, 20610535
- PPA2 (inorganic pyrophosphatase 2): HTRIdb; PMID 20610535
- PPARA: HTRIdb; PMID 20610535
- PPARD: HTRIdb; PMID 20610535
- PPARG: DoRothEA, HTRIdb, RegNetwork, TRED; PMID 20610535
- PPARGC1B: HTRIdb; PMID 20610535
- PPBP: DoRothEA, HTRIdb, RegNetwork, TRED; PMID 20610535
- PPEF1: HTRIdb; PMID 20610535
- PPFIA4: HTRIdb; PMID 20610535
- PPFIBP1: HTRIdb; PMID 20610535
- PPHLN1: HTRIdb; PMID 20610535
- PPIH: HTRIdb; PMID 20610535
- PPIL3: HTRIdb; PMID 20610535
- PPIL4 (peptidylprolyl isomerase like 4): HTRIdb; PMID 20610535
- PPIL6: HTRIdb; PMID 20610535
- PPIP5K2: HTRIdb; PMID 20610535
- PPM1B: HTRIdb; PMID 20610535
- PPM1D: HTRIdb; PMID 20610535
- PPM1F: HTRIdb; PMID 20610535
- PPM1H: HTRIdb; PMID 20610535
- PPM1K: HTRIdb; PMID 20610535
- PPP1CB: HTRIdb; PMID 20610535
- PPP1CC: HTRIdb; PMID 20610535
- PPP1R10: HTRIdb; PMID 20610535
- PPP1R12A: HTRIdb; PMID 20610535
- PPP1R12B: HTRIdb; PMID 20610535
- PPP1R13L: HTRIdb; PMID 20610535
- PPP1R14C: HTRIdb; PMID 20610535
- PPP1R15B: HTRIdb; PMID 20610535
- PPP1R18: HTRIdb; PMID 20610535
- PPP1R1C: HTRIdb; PMID 20610535
- PPP1R2: HTRIdb; PMID 20610535
- PPP1R21: HTRIdb; PMID 20610535
- PPP1R3C (protein phosphatase 1 regulatory subunit 3C): HTRIdb; PMID 20610535
- PPP1R7: HTRIdb; PMID 20610535
- PPP1R9A (protein phosphatase 1 regulatory subunit 9A): HTRIdb; PMID 20610535
- PPP2CB: HTRIdb; PMID 20610535
- PPP2R1A: HTRIdb; PMID 20610535
- PPP2R1B: HTRIdb; PMID 20610535
- PPP2R2B: HTRIdb; PMID 20610535
- PPP2R2D: HTRIdb; PMID 20610535
- PPP2R3A: HTRIdb; PMID 20610535
- PPP2R5A: HTRIdb; PMID 20610535
- PPP2R5C: HTRIdb; PMID 20610535
- PPP3CA: DoRothEA, HTRIdb, ReMap; PMID 20610535
- PPP3CB: HTRIdb; PMID 20610535
- PPP3R1: HTRIdb; PMID 20610535
- PPP4R1: HTRIdb; PMID 20610535
- PPP4R2: HTRIdb; PMID 20610535
- PPRC1: HTRIdb; PMID 20610535
- PPTC7: HTRIdb; PMID 20610535
- PRAG1 (PEAK1 related, kinase-activating pseudokinase 1): HTRIdb; PMID 20610535
- PRCP: HTRIdb; PMID 20610535
- PRDM1: HTRIdb; PMID 20610535
- PRDM16: HTRIdb; PMID 20610535
- PRDM2: HTRIdb; PMID 20610535
- PRDM4: HTRIdb; PMID 20610535
- PRDM5: HTRIdb; PMID 20610535
- PRDM8: HTRIdb; PMID 20610535
- PRDX2: HTRIdb; PMID 20610535
- PRDX3: HTRIdb; PMID 20610535
- PRELID2: HTRIdb; PMID 20610535
- PRELID3A: HTRIdb; PMID 20610535
- PRELID3B: HTRIdb; PMID 20610535
- PREP: HTRIdb; PMID 20610535
- PREPL: HTRIdb; PMID 20610535
- PREX1: DoRothEA, HTRIdb, ReMap; PMID 20610535
- PRICKLE1: HTRIdb; PMID 20610535
- PRICKLE2: HTRIdb; PMID 20610535
